Automatic matches of the figure's words to Homo sapiens gene names (unchecked): DLL1, MECOM, GLI3, BOC, EPHB3, RND1, PDK1, CTSL, GPC1, ANK2, TIMP3, HPSE2, DCN, LUM, PTPN11, IHH, NCK1, NTN1, FGFR1, EPHB2, SHH, IGF2, CXCL12, PPARG, EDNRA, ANGPT4, OSMR, PLAU, EREG, TEK, F12, KNG1, GHR, AREG, SYK, MYC, A2M, HSPG2, KDR, PDGFRA, FLNA, PROCR, CFB, CD44, WNT4, F7, TRAF4, WNT2B, RXRG, THBS2, TNN, ITGA11, C9, C4A, TNC, SERPING1, VEGFA, NOS2, NLRP3, F3, NRAS, HEYL, NOX4, JAG1, AGER, COL4A2, COL4A4, COL1A1, AGT, ADRB1, CLCA4, AQP1, CD14, PLAT, SLC1A1, TICAM2, ATP1B3, COL14A1, LFNG, XPNPEP2, MX1, TBPL1, COL27A1, EIF2AK2, CAMK4, RYR2, APLNR

Caption: Comparative transcriptomic profiles between different intestinal segments of growing pigs under different feeding patterns (n = 4). (A) Venn diagram revealing the numbers of DEGs identified in different intestinal segments. (B) Column chart depicting the number of DEGs up-regulated and down-regulated in different intestinal segments. (C) KEGG pathway enrichment analysis exhibiting DEG-enriched pathways specific to different intestinal segments. The central node with pie chart represents co-enriched pathways of DEGs in both jejunum and colon, whereas node size represents the number of DEGs enriched in the pathway. Radiated nodes around them exhibit enriched pathways. DEGs in red were from the jejunum whereas blue-colored DEGs were from the colon. The pie chart represents the ratio of jejunal to colonic DEGs contributing to that pathway
Paper: Segment-Specific Functional Responses of Swine Intestine to Time-Restricted Feeding Regime. Hongyu Wang, et al. Animals (Basel). 2026 Jan;16(1). PMC12784904, F7
Pathway figure: Comparative transcriptomic profiles between different intestinal segments of growing pigs under different feeding patterns (n = 4)
